Heterotrimeric GTP-binding protein coupled receptor signaling pathway (through G alpha i, adenylate cyclase and cAMP) ( GPCR signaling (G alpha i) ) (part 3 of 13)
Source: INOH, through Pathway Commons. Organism: Homo sapiens.
Pathway Commons derived these pairs by rule from the database's reactions. Any PMIDs belong to those reactions, and may not test the pair. Where INOH names a whole class, such as kinases, every member is listed, tested or not.

Binary relations derived from the pathway's reactions:
Found in complexes with one another: AGTR2, LHB [PMID 14734786].
Found in complexes with one another: AGTR2, LIF [PMID 14734786].
Found in complexes with one another: AGTR2, LTA [PMID 14734786].
Found in complexes with one another: AGTR2, MLN [PMID 14734786].
Found in complexes with one another: AGTR2, MSTN [PMID 14734786].
Found in complexes with one another: AGTR2, NDP [PMID 14734786].
Found in complexes with one another: AGTR2, NGF [PMID 14734786].
Found in complexes with one another: AGTR2, NODAL [PMID 14734786].
Found in complexes with one another: AGTR2, NPPA [PMID 14734786].
Found in complexes with one another: AGTR2, NPY [PMID 14734786].
Found in complexes with one another: AGTR2, NRG1 [PMID 14734786].
Found in complexes with one another: AGTR2, NRG2 [PMID 14734786].
Found in complexes with one another: AGTR2, NRG3 [PMID 14734786].
Found in complexes with one another: AGTR2, NRG4 [PMID 14734786].
Found in complexes with one another: AGTR2, NTF3 [PMID 14734786].
Found in complexes with one another: AGTR2, NTF4 [PMID 14734786].
Found in complexes with one another: AGTR2, OXT [PMID 14734786].
Found in complexes with one another: AGTR2, PDGFA [PMID 14734786].
Found in complexes with one another: AGTR2, PDGFB [PMID 14734786].
Found in complexes with one another: AGTR2, POMC [PMID 14734786].
Found in complexes with one another: AGTR2, PPY [PMID 14734786].
Found in complexes with one another: AGTR2, PRL [PMID 14734786].
Found in complexes with one another: AGTR2, PRLH [PMID 14734786].
Found in complexes with one another: AGTR2, PYY [PMID 14734786].
Found in complexes with one another: AGTR2, SCT [PMID 14734786].
Found in complexes with one another: AGTR2, SHH [PMID 14734786].
Found in complexes with one another: AGTR2, SST [PMID 14734786].
Found in complexes with one another: AGTR2, TAC1 [PMID 14734786].
Found in complexes with one another: AGTR2, TAC3 [PMID 14734786].
Found in complexes with one another: AGTR2, TGFA [PMID 14734786].
Found in complexes with one another: AGTR2, TGFB1 [PMID 14734786].
Found in complexes with one another: AGTR2, TGFB2 [PMID 14734786].
Found in complexes with one another: AGTR2, TGFB3 [PMID 14734786].
Found in complexes with one another: AGTR2, THPO [PMID 14734786].
Found in complexes with one another: AGTR2, TNF [PMID 14734786].
Found in complexes with one another: AGTR2, TNFSF10 [PMID 14734786].
Found in complexes with one another: AGTR2, TRH [PMID 14734786].
Found in complexes with one another: AGTR2, TSHB [PMID 14734786].
Found in complexes with one another: AGTR2, TXLNA [PMID 14734786].
Found in complexes with one another: AGTR2, VEGFA [PMID 14734786].
Found in complexes with one another: AGTR2, VEGFB [PMID 14734786].
Found in complexes with one another: AGTR2, VEGFC [PMID 14734786].
Found in complexes with one another: AGTR2, VEGFD [PMID 14734786].
Found in complexes with one another: AGTR2, VIP [PMID 14734786].
Found in complexes with one another: AGTR2, WNT1 [PMID 14734786].
Found in complexes with one another: AGTR2, WNT10A [PMID 14734786].
Found in complexes with one another: AGTR2, WNT10B [PMID 14734786].
Found in complexes with one another: AGTR2, WNT11 [PMID 14734786].
Found in complexes with one another: AGTR2, WNT16 [PMID 14734786].
Found in complexes with one another: AGTR2, WNT2 [PMID 14734786].
Found in complexes with one another: AGTR2, WNT2B [PMID 14734786].
Found in complexes with one another: AGTR2, WNT3 [PMID 14734786].
Found in complexes with one another: AGTR2, WNT3A [PMID 14734786].
Found in complexes with one another: AGTR2, WNT4 [PMID 14734786].
Found in complexes with one another: AGTR2, WNT5A [PMID 14734786].
Found in complexes with one another: AGTR2, WNT5B [PMID 14734786].
Found in complexes with one another: AGTR2, WNT6 [PMID 14734786].
Found in complexes with one another: AGTR2, WNT7A [PMID 14734786].
Found in complexes with one another: AGTR2, WNT7B [PMID 14734786].
Found in complexes with one another: AGTR2, WNT8A [PMID 14734786].
Found in complexes with one another: AGTR2, WNT8B [PMID 14734786].
Found in complexes with one another: AGTR2, WNT9A [PMID 14734786].
Found in complexes with one another: AGTR2, WNT9B [PMID 14734786].
Found in complexes with one another: CXCR1, GNAI1, GNB3, GNGT2 [PMID 14734786].
Found in complexes with one another: CXCR1, GNAI2, GNB5 [PMID 14734786].
Found in complexes with one another: AGT, CXCR1 [PMID 14734786].
Found in complexes with one another: AREG, CXCR1 [PMID 14734786].
Found in complexes with one another: AVP, CXCR1 [PMID 14734786].
Found in complexes with one another: BDNF, CXCR1 [PMID 14734786].
Found in complexes with one another: BMP10, CXCR1 [PMID 14734786].
Found in complexes with one another: BMP15, CXCR1 [PMID 14734786].
Found in complexes with one another: BMP2, CXCR1 [PMID 14734786].
Found in complexes with one another: BMP3, CXCR1 [PMID 14734786].
Found in complexes with one another: BMP4, CXCR1 [PMID 14734786].
Found in complexes with one another: BMP5, CXCR1 [PMID 14734786].
Found in complexes with one another: BMP6, CXCR1 [PMID 14734786].
Found in complexes with one another: BMP7, CXCR1 [PMID 14734786].
Found in complexes with one another: BMP8B, CXCR1 [PMID 14734786].
Found in complexes with one another: BTC, CXCR1 [PMID 14734786].
Found in complexes with one another: CALCA, CXCR1 [PMID 14734786].
Found in complexes with one another: CALCB, CXCR1 [PMID 14734786].
Found in complexes with one another: CCK, CXCR1 [PMID 14734786].
Found in complexes with one another: CD40LG, CXCR1 [PMID 14734786, 15561601].
Found in complexes with one another: CD80, CXCR1 [PMID 14734786].
Found in complexes with one another: CD86, CXCR1 [PMID 14734786].
Found in complexes with one another: CGA, CXCR1 [PMID 14734786].
Found in complexes with one another: CRH, CXCR1 [PMID 14734786].
Found in complexes with one another: CSF2, CXCR1 [PMID 14734786, 15561601].
Found in complexes with one another: CSF3, CXCR1 [PMID 14734786, 15561601].
Found in complexes with one another: CXCL8, CXCR1 [PMID 14734786, 15561601].
Found in complexes with one another: CXCR1, DBI [PMID 14734786].
Found in complexes with one another: CXCR1, DHH [PMID 14734786].
Found in complexes with one another: CXCR1, DLL1 [PMID 14734786].
Found in complexes with one another: CXCR1, DLL3 [PMID 14734786].
Found in complexes with one another: CXCR1, DLL4 [PMID 14734786].
Found in complexes with one another: CXCR1, EDN1 [PMID 14734786].
Found in complexes with one another: CXCR1, EDN2 [PMID 14734786].
Found in complexes with one another: CXCR1, EDN3 [PMID 14734786].
Found in complexes with one another: CXCR1, EGF [PMID 14734786].
Found in complexes with one another: CXCR1, EPO [PMID 14734786, 15561601].
Found in complexes with one another: CXCR1, EREG [PMID 14734786].
Found in complexes with one another: CXCR1, FASLG [PMID 14734786, 15561601].
Found in complexes with one another: CXCR1, FGF1 [PMID 14734786].
Found in complexes with one another: CXCR1, FGF10 [PMID 14734786].
Found in complexes with one another: CXCR1, FGF11 [PMID 14734786].
Found in complexes with one another: CXCR1, FGF13 [PMID 14734786].
Found in complexes with one another: CXCR1, FGF14 [PMID 14734786].
Found in complexes with one another: CXCR1, FGF16 [PMID 14734786].
Found in complexes with one another: CXCR1, FGF17 [PMID 14734786].
Found in complexes with one another: CXCR1, FGF18 [PMID 14734786].
Found in complexes with one another: CXCR1, FGF19 [PMID 14734786].
Found in complexes with one another: CXCR1, FGF2 [PMID 14734786].
Found in complexes with one another: CXCR1, FGF20 [PMID 14734786].
Found in complexes with one another: CXCR1, FGF21 [PMID 14734786].
Found in complexes with one another: CXCR1, FGF22 [PMID 14734786].
Found in complexes with one another: CXCR1, FGF23 [PMID 14734786].
Found in complexes with one another: CXCR1, FGF3 [PMID 14734786].
Found in complexes with one another: CXCR1, FGF4 [PMID 14734786].
Found in complexes with one another: CXCR1, FGF5 [PMID 14734786].
Found in complexes with one another: CXCR1, FGF6 [PMID 14734786].
Found in complexes with one another: CXCR1, FGF7 [PMID 14734786].
Found in complexes with one another: CXCR1, FGF8 [PMID 14734786].
Found in complexes with one another: CXCR1, FGF9 [PMID 14734786].
Found in complexes with one another: CXCR1, FSHB [PMID 14734786].
Found in complexes with one another: CXCR1, GAL [PMID 14734786].
Found in complexes with one another: CXCR1, GAST [PMID 14734786].
Found in complexes with one another: CXCR1, GCG [PMID 14734786].
Found in complexes with one another: CXCR1, GDF10 [PMID 14734786].
Found in complexes with one another: CXCR1, GDF11 [PMID 14734786].
Found in complexes with one another: CXCR1, GDF2 [PMID 14734786].
Found in complexes with one another: CXCR1, GDF3 [PMID 14734786].
Found in complexes with one another: CXCR1, GDF5 [PMID 14734786].
Found in complexes with one another: CXCR1, GDF6 [PMID 14734786].
Found in complexes with one another: CXCR1, GDF7 [PMID 14734786].
Found in complexes with one another: CXCR1, GDF9 [PMID 14734786].
Found in complexes with one another: CXCR1, GDNF [PMID 14734786].
Found in complexes with one another: CXCR1, GH1 [PMID 14734786].
Found in complexes with one another: CXCR1, GHRH [PMID 14734786].
Found in complexes with one another: CXCR1, GIP [PMID 14734786].
Found in complexes with one another: CXCR1, GNRH1 [PMID 14734786].
Found in complexes with one another: CXCR1, GRP [PMID 14734786].
Found in complexes with one another: CXCR1, HBEGF [PMID 14734786].
Found in complexes with one another: CXCR1, HGF [PMID 14734786].
Found in complexes with one another: CXCR1, IFNA1 [PMID 14734786, 15561601].
Found in complexes with one another: CXCR1, IFNA10 [PMID 14734786, 15561601].
Found in complexes with one another: CXCR1, IFNA13 [PMID 14734786, 15561601].
Found in complexes with one another: CXCR1, IFNA14 [PMID 14734786, 15561601].
Found in complexes with one another: CXCR1, IFNA16 [PMID 14734786, 15561601].
Found in complexes with one another: CXCR1, IFNA17 [PMID 14734786, 15561601].
Found in complexes with one another: CXCR1, IFNA2 [PMID 14734786, 15561601].
Found in complexes with one another: CXCR1, IFNA21 [PMID 14734786, 15561601].
Found in complexes with one another: CXCR1, IFNA4 [PMID 14734786, 15561601].
Found in complexes with one another: CXCR1, IFNA5 [PMID 14734786, 15561601].
Found in complexes with one another: CXCR1, IFNA6 [PMID 14734786, 15561601].
Found in complexes with one another: CXCR1, IFNA7 [PMID 14734786, 15561601].
Found in complexes with one another: CXCR1, IFNA8 [PMID 14734786, 15561601].
Found in complexes with one another: CXCR1, IFNB1 [PMID 14734786, 15561601].
Found in complexes with one another: CXCR1, IFNG [PMID 14734786, 15561601].
Found in complexes with one another: CXCR1, IFNW1 [PMID 14734786, 15561601].
Found in complexes with one another: CXCR1, IGF1 [PMID 14734786].
Found in complexes with one another: CXCR1, IGF2 [PMID 14734786].
Found in complexes with one another: CXCR1, IHH [PMID 14734786].
Found in complexes with one another: CXCR1, IL10 [PMID 14734786, 15561601].
Found in complexes with one another: CXCR1, IL11 [PMID 14734786, 15561601].
Found in complexes with one another: CXCR1, IL12A [PMID 14734786, 15561601].
Found in complexes with one another: CXCR1, IL12B [PMID 14734786, 15561601].
Found in complexes with one another: CXCR1, IL13 [PMID 14734786, 15561601].
Found in complexes with one another: CXCR1, IL15 [PMID 14734786, 15561601].
Found in complexes with one another: CXCR1, IL16 [PMID 14734786, 15561601].
Found in complexes with one another: CXCR1, IL17A [PMID 14734786, 15561601].
Found in complexes with one another: CXCR1, IL18 [PMID 14734786, 15561601].
Found in complexes with one another: CXCR1, IL1A [PMID 14734786, 15561601].
Found in complexes with one another: CXCR1, IL1B [PMID 14734786, 15561601].
Found in complexes with one another: CXCR1, IL3 [PMID 14734786, 15561601].
Found in complexes with one another: CXCR1, IL4 [PMID 14734786, 15561601].
Found in complexes with one another: CXCR1, IL5 [PMID 14734786, 15561601].
Found in complexes with one another: CXCR1, IL6 [PMID 14734786, 15561601].
Found in complexes with one another: CXCR1, IL7 [PMID 14734786, 15561601].
Found in complexes with one another: CXCR1, IL9 [PMID 14734786, 15561601].
Found in complexes with one another: CXCR1, INHA [PMID 14734786].
Found in complexes with one another: CXCR1, INHBA [PMID 14734786].
Found in complexes with one another: CXCR1, INHBB [PMID 14734786].
Found in complexes with one another: CXCR1, INHBC [PMID 14734786].
Found in complexes with one another: CXCR1, INHBE [PMID 14734786].
Found in complexes with one another: CXCR1, INS [PMID 14734786].
Found in complexes with one another: CXCR1, JAG1 [PMID 14734786].
Found in complexes with one another: CXCR1, JAG2 [PMID 14734786].
Found in complexes with one another: CXCR1, KITLG [PMID 14734786, 15561601].
Found in complexes with one another: CXCR1, KNG1 [PMID 14734786].
Found in complexes with one another: CXCR1, LEP [PMID 14734786].
Found in complexes with one another: CXCR1, LHB [PMID 14734786].
Found in complexes with one another: CXCR1, LIF [PMID 14734786, 15561601].
Found in complexes with one another: CXCR1, LTA [PMID 14734786, 15561601].
Found in complexes with one another: CXCR1, MLN [PMID 14734786].
Found in complexes with one another: CXCR1, MSTN [PMID 14734786].
Found in complexes with one another: CXCR1, NDP [PMID 14734786].
Found in complexes with one another: CXCR1, NGF [PMID 14734786].
Found in complexes with one another: CXCR1, NODAL [PMID 14734786].
Found in complexes with one another: CXCR1, NPPA [PMID 14734786].
Found in complexes with one another: CXCR1, NPY [PMID 14734786].
Found in complexes with one another: CXCR1, NRG1 [PMID 14734786].
Found in complexes with one another: CXCR1, NRG2 [PMID 14734786].
Found in complexes with one another: CXCR1, NRG3 [PMID 14734786].
Found in complexes with one another: CXCR1, NRG4 [PMID 14734786].
Found in complexes with one another: CXCR1, NTF3 [PMID 14734786].
Found in complexes with one another: CXCR1, NTF4 [PMID 14734786].
Found in complexes with one another: CXCR1, OXT [PMID 14734786].
Found in complexes with one another: CXCR1, PDGFA [PMID 14734786].
Found in complexes with one another: CXCR1, PDGFB [PMID 14734786].
Found in complexes with one another: CXCR1, POMC [PMID 14734786].
Found in complexes with one another: CXCR1, PPY [PMID 14734786].
Found in complexes with one another: CXCR1, PRL [PMID 14734786].
Found in complexes with one another: CXCR1, PRLH [PMID 14734786].
Found in complexes with one another: CXCR1, PYY [PMID 14734786].
Found in complexes with one another: CXCR1, SCT [PMID 14734786].
Found in complexes with one another: CXCR1, SHH [PMID 14734786].
Found in complexes with one another: CXCR1, SST [PMID 14734786].
Found in complexes with one another: CXCR1, TAC1 [PMID 14734786].
Found in complexes with one another: CXCR1, TAC3 [PMID 14734786].
Found in complexes with one another: CXCR1, TGFA [PMID 14734786].
Found in complexes with one another: CXCR1, TGFB1 [PMID 14734786].
Found in complexes with one another: CXCR1, TGFB2 [PMID 14734786].
Found in complexes with one another: CXCR1, TGFB3 [PMID 14734786].
Found in complexes with one another: CXCR1, THPO [PMID 14734786, 15561601].
Found in complexes with one another: CXCR1, TNF [PMID 14734786, 15561601].
Found in complexes with one another: CXCR1, TNFSF10 [PMID 14734786, 15561601].
Found in complexes with one another: CXCR1, TRH [PMID 14734786].
Found in complexes with one another: CXCR1, TSHB [PMID 14734786].
Found in complexes with one another: CXCR1, TXLNA [PMID 14734786, 15561601].
Found in complexes with one another: CXCR1, VEGFA [PMID 14734786].
Found in complexes with one another: CXCR1, VEGFB [PMID 14734786].
Found in complexes with one another: CXCR1, VEGFC [PMID 14734786].
Found in complexes with one another: CXCR1, VEGFD [PMID 14734786].
Found in complexes with one another: CXCR1, VIP [PMID 14734786].
Found in complexes with one another: CXCR1, WNT1 [PMID 14734786].
Found in complexes with one another: CXCR1, WNT10A [PMID 14734786].
Found in complexes with one another: CXCR1, WNT10B [PMID 14734786].
Found in complexes with one another: CXCR1, WNT11 [PMID 14734786].
Found in complexes with one another: CXCR1, WNT16 [PMID 14734786].
Found in complexes with one another: CXCR1, WNT2 [PMID 14734786].
Found in complexes with one another: CXCR1, WNT2B [PMID 14734786].
Found in complexes with one another: CXCR1, WNT3 [PMID 14734786].
Found in complexes with one another: CXCR1, WNT3A [PMID 14734786].
Found in complexes with one another: CXCR1, WNT4 [PMID 14734786].
Found in complexes with one another: CXCR1, WNT5A [PMID 14734786].
Found in complexes with one another: CXCR1, WNT5B [PMID 14734786].
Found in complexes with one another: CXCR1, WNT6 [PMID 14734786].
Found in complexes with one another: CXCR1, WNT7A [PMID 14734786].
Found in complexes with one another: CXCR1, WNT7B [PMID 14734786].
Found in complexes with one another: CXCR1, WNT8A [PMID 14734786].
Found in complexes with one another: CXCR1, WNT8B [PMID 14734786].
Found in complexes with one another: CXCR1, WNT9A [PMID 14734786].
Found in complexes with one another: CXCR1, WNT9B [PMID 14734786].
Found in complexes with one another: CXCR2, GNAI1, GNB3, GNGT2 [PMID 14734786].
Found in complexes with one another: CXCR2, GNAI2, GNB5 [PMID 14734786].
Found in complexes with one another: AGT, CXCR2 [PMID 14734786].
Found in complexes with one another: AREG, CXCR2 [PMID 14734786].
Found in complexes with one another: AVP, CXCR2 [PMID 14734786].
Found in complexes with one another: BDNF, CXCR2 [PMID 14734786].
Found in complexes with one another: BMP10, CXCR2 [PMID 14734786].
Found in complexes with one another: BMP15, CXCR2 [PMID 14734786].
Found in complexes with one another: BMP2, CXCR2 [PMID 14734786].
Found in complexes with one another: BMP3, CXCR2 [PMID 14734786].
Found in complexes with one another: BMP4, CXCR2 [PMID 14734786].
Found in complexes with one another: BMP5, CXCR2 [PMID 14734786].
Found in complexes with one another: BMP6, CXCR2 [PMID 14734786].
Found in complexes with one another: BMP7, CXCR2 [PMID 14734786].
Found in complexes with one another: BMP8B, CXCR2 [PMID 14734786].
Found in complexes with one another: BTC, CXCR2 [PMID 14734786].
Found in complexes with one another: CALCA, CXCR2 [PMID 14734786].
Found in complexes with one another: CALCB, CXCR2 [PMID 14734786].
Found in complexes with one another: CCK, CXCR2 [PMID 14734786].
Found in complexes with one another: CD40LG, CXCR2 [PMID 14734786, 15561601].
Found in complexes with one another: CD80, CXCR2 [PMID 14734786].
Found in complexes with one another: CD86, CXCR2 [PMID 14734786].
Found in complexes with one another: CGA, CXCR2 [PMID 14734786].
Found in complexes with one another: CRH, CXCR2 [PMID 14734786].
Found in complexes with one another: CSF2, CXCR2 [PMID 14734786, 15561601].
Found in complexes with one another: CSF3, CXCR2 [PMID 14734786, 15561601].
Found in complexes with one another: CXCL8, CXCR2 [PMID 14734786, 15561601].
Found in complexes with one another: CXCR2, DBI [PMID 14734786].
Found in complexes with one another: CXCR2, DHH [PMID 14734786].
Found in complexes with one another: CXCR2, DLL1 [PMID 14734786].
Found in complexes with one another: CXCR2, DLL3 [PMID 14734786].
Found in complexes with one another: CXCR2, DLL4 [PMID 14734786].
Found in complexes with one another: CXCR2, EDN1 [PMID 14734786].
Found in complexes with one another: CXCR2, EDN2 [PMID 14734786].
Found in complexes with one another: CXCR2, EDN3 [PMID 14734786].
Found in complexes with one another: CXCR2, EGF [PMID 14734786].
Found in complexes with one another: CXCR2, EPO [PMID 14734786, 15561601].
Found in complexes with one another: CXCR2, EREG [PMID 14734786].
Found in complexes with one another: CXCR2, FASLG [PMID 14734786, 15561601].
Found in complexes with one another: CXCR2, FGF1 [PMID 14734786].
Found in complexes with one another: CXCR2, FGF10 [PMID 14734786].
Found in complexes with one another: CXCR2, FGF11 [PMID 14734786].
Found in complexes with one another: CXCR2, FGF13 [PMID 14734786].
Found in complexes with one another: CXCR2, FGF14 [PMID 14734786].
Found in complexes with one another: CXCR2, FGF16 [PMID 14734786].
Found in complexes with one another: CXCR2, FGF17 [PMID 14734786].
Found in complexes with one another: CXCR2, FGF18 [PMID 14734786].
Found in complexes with one another: CXCR2, FGF19 [PMID 14734786].
Found in complexes with one another: CXCR2, FGF2 [PMID 14734786].
Found in complexes with one another: CXCR2, FGF20 [PMID 14734786].
Found in complexes with one another: CXCR2, FGF21 [PMID 14734786].
Found in complexes with one another: CXCR2, FGF22 [PMID 14734786].
Found in complexes with one another: CXCR2, FGF23 [PMID 14734786].
Found in complexes with one another: CXCR2, FGF3 [PMID 14734786].
Found in complexes with one another: CXCR2, FGF4 [PMID 14734786].
Found in complexes with one another: CXCR2, FGF5 [PMID 14734786].
Found in complexes with one another: CXCR2, FGF6 [PMID 14734786].
Found in complexes with one another: CXCR2, FGF7 [PMID 14734786].
Found in complexes with one another: CXCR2, FGF8 [PMID 14734786].
Found in complexes with one another: CXCR2, FGF9 [PMID 14734786].
Found in complexes with one another: CXCR2, FSHB [PMID 14734786].
Found in complexes with one another: CXCR2, GAL [PMID 14734786].
Found in complexes with one another: CXCR2, GAST [PMID 14734786].
Found in complexes with one another: CXCR2, GCG [PMID 14734786].
Found in complexes with one another: CXCR2, GDF10 [PMID 14734786].
Found in complexes with one another: CXCR2, GDF11 [PMID 14734786].
Found in complexes with one another: CXCR2, GDF2 [PMID 14734786].
Found in complexes with one another: CXCR2, GDF3 [PMID 14734786].
Found in complexes with one another: CXCR2, GDF5 [PMID 14734786].
Found in complexes with one another: CXCR2, GDF6 [PMID 14734786].
Found in complexes with one another: CXCR2, GDF7 [PMID 14734786].
Found in complexes with one another: CXCR2, GDF9 [PMID 14734786].
Found in complexes with one another: CXCR2, GDNF [PMID 14734786].
Found in complexes with one another: CXCR2, GH1 [PMID 14734786].
Found in complexes with one another: CXCR2, GHRH [PMID 14734786].
Found in complexes with one another: CXCR2, GIP [PMID 14734786].
Found in complexes with one another: CXCR2, GNRH1 [PMID 14734786].
Found in complexes with one another: CXCR2, GRP [PMID 14734786].
Found in complexes with one another: CXCR2, HBEGF [PMID 14734786].
Found in complexes with one another: CXCR2, HGF [PMID 14734786].
Found in complexes with one another: CXCR2, IFNA1 [PMID 14734786, 15561601].
Found in complexes with one another: CXCR2, IFNA10 [PMID 14734786, 15561601].
Found in complexes with one another: CXCR2, IFNA13 [PMID 14734786, 15561601].
Found in complexes with one another: CXCR2, IFNA14 [PMID 14734786, 15561601].
Found in complexes with one another: CXCR2, IFNA16 [PMID 14734786, 15561601].
Found in complexes with one another: CXCR2, IFNA17 [PMID 14734786, 15561601].
Found in complexes with one another: CXCR2, IFNA2 [PMID 14734786, 15561601].
Found in complexes with one another: CXCR2, IFNA21 [PMID 14734786, 15561601].
Found in complexes with one another: CXCR2, IFNA4 [PMID 14734786, 15561601].
Found in complexes with one another: CXCR2, IFNA5 [PMID 14734786, 15561601].
Found in complexes with one another: CXCR2, IFNA6 [PMID 14734786, 15561601].
Found in complexes with one another: CXCR2, IFNA7 [PMID 14734786, 15561601].
Found in complexes with one another: CXCR2, IFNA8 [PMID 14734786, 15561601].
Found in complexes with one another: CXCR2, IFNB1 [PMID 14734786, 15561601].
Found in complexes with one another: CXCR2, IFNG [PMID 14734786, 15561601].
Found in complexes with one another: CXCR2, IFNW1 [PMID 14734786, 15561601].
Found in complexes with one another: CXCR2, IGF1 [PMID 14734786].
Found in complexes with one another: CXCR2, IGF2 [PMID 14734786].
Found in complexes with one another: CXCR2, IHH [PMID 14734786].
Found in complexes with one another: CXCR2, IL10 [PMID 14734786, 15561601].
Found in complexes with one another: CXCR2, IL11 [PMID 14734786, 15561601].
Found in complexes with one another: CXCR2, IL12A [PMID 14734786, 15561601].
Found in complexes with one another: CXCR2, IL12B [PMID 14734786, 15561601].
Found in complexes with one another: CXCR2, IL13 [PMID 14734786, 15561601].
Found in complexes with one another: CXCR2, IL15 [PMID 14734786, 15561601].
Found in complexes with one another: CXCR2, IL16 [PMID 14734786, 15561601].
Found in complexes with one another: CXCR2, IL17A [PMID 14734786, 15561601].
Found in complexes with one another: CXCR2, IL18 [PMID 14734786, 15561601].
Found in complexes with one another: CXCR2, IL1A [PMID 14734786, 15561601].
Found in complexes with one another: CXCR2, IL1B [PMID 14734786, 15561601].
Found in complexes with one another: CXCR2, IL3 [PMID 14734786, 15561601].
Found in complexes with one another: CXCR2, IL4 [PMID 14734786, 15561601].
Found in complexes with one another: CXCR2, IL5 [PMID 14734786, 15561601].
Found in complexes with one another: CXCR2, IL6 [PMID 14734786, 15561601].
Found in complexes with one another: CXCR2, IL7 [PMID 14734786, 15561601].
Found in complexes with one another: CXCR2, IL9 [PMID 14734786, 15561601].
Found in complexes with one another: CXCR2, INHA [PMID 14734786].
Found in complexes with one another: CXCR2, INHBA [PMID 14734786].
Found in complexes with one another: CXCR2, INHBB [PMID 14734786].
Found in complexes with one another: CXCR2, INHBC [PMID 14734786].
Found in complexes with one another: CXCR2, INHBE [PMID 14734786].
Found in complexes with one another: CXCR2, INS [PMID 14734786].
Found in complexes with one another: CXCR2, JAG1 [PMID 14734786].
Found in complexes with one another: CXCR2, JAG2 [PMID 14734786].
Found in complexes with one another: CXCR2, KITLG [PMID 14734786, 15561601].
Found in complexes with one another: CXCR2, KNG1 [PMID 14734786].
Found in complexes with one another: CXCR2, LEP [PMID 14734786].
Found in complexes with one another: CXCR2, LHB [PMID 14734786].
Found in complexes with one another: CXCR2, LIF [PMID 14734786, 15561601].
Found in complexes with one another: CXCR2, LTA [PMID 14734786, 15561601].
Found in complexes with one another: CXCR2, MLN [PMID 14734786].
Found in complexes with one another: CXCR2, MSTN [PMID 14734786].
Found in complexes with one another: CXCR2, NDP [PMID 14734786].
Found in complexes with one another: CXCR2, NGF [PMID 14734786].
Found in complexes with one another: CXCR2, NODAL [PMID 14734786].
Found in complexes with one another: CXCR2, NPPA [PMID 14734786].
Found in complexes with one another: CXCR2, NPY [PMID 14734786].
Found in complexes with one another: CXCR2, NRG1 [PMID 14734786].
Found in complexes with one another: CXCR2, NRG2 [PMID 14734786].
Found in complexes with one another: CXCR2, NRG3 [PMID 14734786].
Found in complexes with one another: CXCR2, NRG4 [PMID 14734786].
Found in complexes with one another: CXCR2, NTF3 [PMID 14734786].
Found in complexes with one another: CXCR2, NTF4 [PMID 14734786].
Found in complexes with one another: CXCR2, OXT [PMID 14734786].
Found in complexes with one another: CXCR2, PDGFA [PMID 14734786].
Found in complexes with one another: CXCR2, PDGFB [PMID 14734786].
Found in complexes with one another: CXCR2, POMC [PMID 14734786].
Found in complexes with one another: CXCR2, PPY [PMID 14734786].
Found in complexes with one another: CXCR2, PRL [PMID 14734786].
Found in complexes with one another: CXCR2, PRLH [PMID 14734786].
Found in complexes with one another: CXCR2, PYY [PMID 14734786].
Found in complexes with one another: CXCR2, SCT [PMID 14734786].
Found in complexes with one another: CXCR2, SHH [PMID 14734786].
Found in complexes with one another: CXCR2, SST [PMID 14734786].
Found in complexes with one another: CXCR2, TAC1 [PMID 14734786].
Found in complexes with one another: CXCR2, TAC3 [PMID 14734786].
Found in complexes with one another: CXCR2, TGFA [PMID 14734786].
Found in complexes with one another: CXCR2, TGFB1 [PMID 14734786].
Found in complexes with one another: CXCR2, TGFB2 [PMID 14734786].
Found in complexes with one another: CXCR2, TGFB3 [PMID 14734786].
Found in complexes with one another: CXCR2, THPO [PMID 14734786, 15561601].
Found in complexes with one another: CXCR2, TNF [PMID 14734786, 15561601].
Found in complexes with one another: CXCR2, TNFSF10 [PMID 14734786, 15561601].
Found in complexes with one another: CXCR2, TRH [PMID 14734786].
Found in complexes with one another: CXCR2, TSHB [PMID 14734786].
Found in complexes with one another: CXCR2, TXLNA [PMID 14734786, 15561601].
Found in complexes with one another: CXCR2, VEGFA [PMID 14734786].
Found in complexes with one another: CXCR2, VEGFB [PMID 14734786].
Found in complexes with one another: CXCR2, VEGFC [PMID 14734786].
Found in complexes with one another: CXCR2, VEGFD [PMID 14734786].
Found in complexes with one another: CXCR2, VIP [PMID 14734786].
Found in complexes with one another: CXCR2, WNT1 [PMID 14734786].
Found in complexes with one another: CXCR2, WNT10A [PMID 14734786].
Found in complexes with one another: CXCR2, WNT10B [PMID 14734786].
Found in complexes with one another: CXCR2, WNT11 [PMID 14734786].
Found in complexes with one another: CXCR2, WNT16 [PMID 14734786].
Found in complexes with one another: CXCR2, WNT2 [PMID 14734786].
Found in complexes with one another: CXCR2, WNT2B [PMID 14734786].
Found in complexes with one another: CXCR2, WNT3 [PMID 14734786].
Found in complexes with one another: CXCR2, WNT3A [PMID 14734786].
Found in complexes with one another: CXCR2, WNT4 [PMID 14734786].
Found in complexes with one another: CXCR2, WNT5A [PMID 14734786].
Found in complexes with one another: CXCR2, WNT5B [PMID 14734786].
Found in complexes with one another: CXCR2, WNT6 [PMID 14734786].